An enzyme

Reaction:
peroxiredoxin-(S-hydroxy-S-oxocysteine) + ATP + 2 R-SH = peroxiredoxin-(S-hydroxycysteine) + ADP + phosphate + R-S-S-R

Substrates:
peroxiredoxin-(S-hydroxy-S-oxocysteine); ATP; RSH

Products:
peroxiredoxin-(S-hydroxycysteine); ADP; phosphate; R-S-S-R

Name of this enzyme: sulfiredoxin
EC 1.8.98.2
Class: Oxidoreductases > Acting on a sulfur group of donors > With other, known, physiological acceptors
Systematic name: peroxiredoxin-(S-hydroxy-S-oxocysteine):thiol oxidoreductase [ATP-hydrolysing; peroxiredoxin-(S-hydroxycysteine)-forming]
Also called: Srx1; sulphiredoxin; peroxiredoxin-(S-hydroxy-S-oxocysteine) reductase

Comment:
In the course of the reaction of EC 1.11.1.15, peroxiredoxin, its cysteine residue is alternately oxidized to the sulfenic acid, S-hydroxycysteine, and reduced back to cysteine. Occasionally the S-hydroxycysteine residue is further oxidized to the sulfinic acid S-hydroxy-S-oxocysteine, thereby inactivating the enzyme. The reductase provides a mechanism for regenerating the active form of peroxiredoxin, i.e. the peroxiredoxin-(S-hydroxycysteine) form. Apparently the reductase first catalyses the phosphorylation of the -S(O)-OH group by ATP to give -S(O)-O-P, which is attached to the peroxiredoxin by a cysteine residue, forming an -S(O)-S- link between the two enzymes. Attack by a thiol splits this bond, leaving the peroxiredoxin as the sulfenic acid and the reductase as the thiol.

Orthologs:
sulfiredoxin (SRX1, K12260): human SRXN1; budding yeast SRX1; Arabidopsis SRX

History:
EC 1.8.98.2 created 2005

References:
Biteau B et al. ATP-dependent reduction of cysteine-sulphinic acid by S. cerevisiae sulphiredoxin. Nature 425:980-4 (2003) PMID:14586471
Chang TS et al. Characterization of mammalian sulfiredoxin and its reactivation of hyperoxidized peroxiredoxin through reduction of cysteine sulfinic acid in the active site to cysteine. J Biol Chem 279:50994-1001 (2004) PMID:15448164
Woo HA et al. Reduction of cysteine sulfinic acid by sulfiredoxin is specific to 2-cys peroxiredoxins. J Biol Chem 280:3125-8 (2005) PMID:15590625
